Reaction: H+ + NADPH + 3-Oxo-5beta-cholanate <-> NADP+ + 3alpha-Hydroxy-5beta-cholanate (SABIO-RK)

Homo sapiens: 3alpha-hydroxysteroid dehydrogenase (B-specific) (EC 1.1.1.50), AKR1C4 (P17516). Source: Structural and functional comparison of two human liver dihydrodiol dehydrogenases associated with 3 alpha-hydroxysteroid dehydrogenase activity (PMID 1554355).
  - 3alpha-Hydroxy-5beta-cholanate + NADP+ => NADPH + H+ + 3-Oxo-5beta-cholanate; tissue liver; rate law Michaelis-Menten; pH 7.4, 25 °C; concentration(NADP+) 0.00025 M, kcat 0.02833 s^-1, Km(3alpha-Hydroxy-5beta-cholanate) 7e-07 M
  - NADPH + H+ + 3-Oxo-5beta-cholanate => NADP+ + 3alpha-Hydroxy-5beta-cholanate; tissue liver; rate law Michaelis-Menten; pH 7.4, 25 °C; concentration(3-Oxo-5beta-cholanate) 5e-06 M, concentration(NADPH) 0.0001 M, Km(3-Oxo-5beta-cholanate) 1e-07 M, kcat 0.0145 s^-1
Mesocricetus auratus: 11beta-hydroxysteroid dehydrogenase (EC 1.1.1.146), HSD11B1 (Q6R0J2). Source: Purification and characterization of hamster liver microsomal 7alpha-hydroxycholesterol dehydrogenase. Similarity to type I 11beta-hydroxysteroid dehydrogenase (PMID 9632680).
  - 3alpha-Hydroxy-5beta-cholanate + NADP+ => H+ + 3-Oxo-5beta-cholanate + NADPH; tissue liver
Mesocricetus auratus: 3alpha-hydroxysteroid dehydrogenase (A-specific) (EC 1.1.1.213). Source: Demonstration of 3 alpha(17 beta)-hydroxysteroid dehydrogenase distinct from 3 alpha-hydroxysteroid dehydrogenase in hamster liver (PMID 2317205).
  - NADP+ + 3alpha-Hydroxy-5beta-cholanate => NADPH + 3-Oxo-5beta-cholanate + H+; tissue liver; rate law Michaelis-Menten; pH 7.5, 25 °C; Km(3alpha-Hydroxy-5beta-cholanate) 4e-06 M, concentration(NADP+) 0.0005 M, concentration(3alpha-Hydroxy-5beta-cholanate) 4e-07 to 6e-06 M, kcat/Km(3alpha-Hydroxy-5beta-cholanate) 5.167e+04 M^-1 s^-1, kcat 0.2167 s^-1
  - NADPH + H+ + 3-Oxo-5beta-cholanate => 3alpha-Hydroxy-5beta-cholanate + NADP+; tissue liver; rate law Michaelis-Menten; pH 7.5, 25 °C; kcat/Km(3-Oxo-5beta-cholanate) 4.833e+05 M^-1 s^-1, Km(3-Oxo-5beta-cholanate) 1.5e-06 M, concentration(NADPH) 0.0001 M, concentration(3-Oxo-5beta-cholanate) 2e-07 to 8e-07 M, kcat 0.7333 s^-1
Mus musculus: 3(or 17)alpha-hydroxysteroid dehydrogenase (EC 1.1.1.209), Akr1c21 (Q91WR5). Source: Characterization of two isoforms of mouse 3(17)alpha-hydroxysteroid dehydrogenases of the aldo-keto reductase family (PMID 15577209).
  - 3alpha-Hydroxy-5beta-cholanate + NADP+ => H+ + 3-Oxo-5beta-cholanate + NADPH; tissue kidney; rate law Michaelis-Menten; recombinant; pH 7, 25 °C; Km(3alpha-Hydroxy-5beta-cholanate) 1e-07 M, concentration(NADP+) 0.00025 M, kcat/Km(3alpha-Hydroxy-5beta-cholanate) 3.167e+05 M^-1 s^-1, kcat 0.03167 s^-1
  - 3alpha-Hydroxy-5beta-cholanate + NADP+ => 3-Oxo-5beta-cholanate + NADPH + H+; tissue kidney; rate law Michaelis-Menten; recombinant; pH 7, 25 °C; kcat/Km(3alpha-Hydroxy-5beta-cholanate) 4.667e+05 M^-1 s^-1, concentration(NADP+) 0.00025 M, Km(3alpha-Hydroxy-5beta-cholanate) 1e-07 M, kcat 0.04667 s^-1
  - NADPH + 3-Oxo-5beta-cholanate + H+ => NADP+ + 3alpha-Hydroxy-5beta-cholanate; tissue kidney; rate law Michaelis-Menten; recombinant; pH 7, 25 °C; kcat 0.1667 s^-1, kcat/Km(3-Oxo-5beta-cholanate) 2.333e+05 M^-1 s^-1, Km(3-Oxo-5beta-cholanate) 7e-07 M, concentration(NADPH) 0.0001 M
  - NADPH + 3-Oxo-5beta-cholanate + H+ => 3alpha-Hydroxy-5beta-cholanate + NADP+; tissue kidney; rate law Michaelis-Menten; recombinant; pH 7, 25 °C; concentration(NADPH) 0.0001 M, kcat 0.25 s^-1, Km(3-Oxo-5beta-cholanate) 8e-07 M, kcat/Km(3-Oxo-5beta-cholanate) 3.167e+05 M^-1 s^-1
Mus musculus: 3alpha-hydroxysteroid dehydrogenase (B-specific) (EC 1.1.1.50). Source: Purification and characterization of NADP+-dependent 3 alpha-hydroxysteroid dehydrogenase from mouse liver cytosol (PMID 3170514).
  - NADPH + 3-Oxo-5beta-cholanate + H+ => NADP+ + 3alpha-Hydroxy-5beta-cholanate; tissue liver; rate law Michaelis-Menten; pH 7, 25 °C; Vmax 1.267e-05 mol s^-1 g^-1, Vmax/Km(3-Oxo-5beta-cholanate) 18.1 katal M^-1 g^-1, Km(3-Oxo-5beta-cholanate) 7e-07 M, concentration(NADPH) 7.5e-05 M
Rattus norvegicus: 3alpha-hydroxysteroid dehydrogenase (A-specific) (EC 1.1.1.213), Akr1c9 (P23457). Source: Identification of 7 alpha,12 alpha-dihydroxy-5 beta-cholestan-3-one 3 alpha-hydroxysteroid dehydrogenase (PMID 3459552).
  - H+ + 3-Oxo-5beta-cholanate + NADPH => 3alpha-Hydroxy-5beta-cholanate + NADP+; tissue liver; rate law Michaelis-Menten; recombinant; pH 7.4, 30 °C; Km(3-Oxo-5beta-cholanate) 7e-07 M, concentration(NADPH) 0.0001 M, concentration(3-Oxo-5beta-cholanate) 0 to 0.0001 M, kcat/Km(3-Oxo-5beta-cholanate) 3.572e+05 M^-1 s^-1, kcat 0.25 s^-1